DMRT3: pathway-derived functional interactions
Reactome functional interaction network. Organism: Homo sapiens.

DMRT3 is acted on by [expression control] CTBP2.